MNXR174622: Mg2+-ATPase

Reaction: H(+) [side 1] + ADP [side 1] + PG(18:3(9Z,12Z,15Z)/0:0) [side 2] + phosphate [side 1] = ATP [side 1] + PG(18:3(9Z,12Z,15Z)/0:0) [side 1] + H2O [side 1]
Mass and charge balanced. Transport between compartments.
EC numbers: 3.6.3.1 (Transferred entry: 7.6.2.1)

The same reaction in each source database:
- ModelSEED rxn18295 (Mg2+-ATPase; 3.6.3.1-RXN.ce.metaexp.CPD-8367_CPD-8367; ATP phosphohydrolase (phospholipid-flipping); aminophospholipid-transporting ATPase; flippase; phospholipid-translocating ATPase): H2O [inside] + ATP [inside] + 1-(9Z,12Z,15Z-octadecatrienoyl)-sn-glycero-3-phospho-(1'-sn-glycerol) [inside] = ADP [inside] + Phosphate [inside] + H+ [inside] + 1-(9Z,12Z,15Z-octadecatrienoyl)-sn-glycero-3-phospho-(1'-sn-glycerol) [outside]
